Possible Homo sapiens genes, matched automatically to the figure's text: CDK4, SMC4, CDK2, CDH1

Caption: HIF-1-miR-219-SMC4 axis regulates proliferation and migration of HCC under hypoxic condition.
Paper: HIF-1-miR-219-SMC4 Regulatory Pathway Promoting Proliferation and Migration of HCC under Hypoxic Condition. Yang Chen, et al. Biomed Res Int. 2019;2019:8983704. PMC6885181, F5
Pathway figure: HIF-1-miR-219-SMC4 axis regulates proliferation and migration of HCC under hypoxic condition
